Ruthenium Red
Homo sapiens, Comparative Toxicogenomics Database, MeSH D012430

Ruthenium Red affects the expression of mRNA:
- MMP1 (PMID 17508023)

Ruthenium Red affects the expression of protein:
- MMP1 (PMID 17508023)

Ruthenium Red results in decreased activity of protein:
- TRPA1 (PMID 23994502)

Interactions in context:
- [Verapamil co-treated with Ruthenium Red co-treated with 2-aminoethoxydiphenyl borate] inhibits the reaction [Trichlorfon results in increased cleavage of and results in increased activity of CASP12 protein] (PMID 19631781)
- Ruthenium Red inhibits the reaction [allyl isothiocyanate results in decreased cleavage of CASP3 protein] (PMID 23219522)
- [Verapamil co-treated with Ruthenium Red co-treated with 2-aminoethoxydiphenyl borate] inhibits the reaction [Trichlorfon results in increased cleavage of and results in increased activity of CASP3 protein] (PMID 19631781)
- Ruthenium Red inhibits the reaction [Capsaicin results in increased expression of CXCL8 mRNA] (PMID 16173059)
- Ruthenium Red inhibits the reaction [IGF1 protein results in increased secretion of VEGFA protein] (PMID 20539001)
- Ruthenium Red inhibits the reaction [Capsaicin results in increased expression of IL6 mRNA] (PMID 16173059)
- Ruthenium Red inhibits the reaction [Aflatoxin B1 results in increased phosphorylation of MAPK1 protein] (PMID 27818125)
- Ruthenium Red inhibits the reaction [[allyl isothiocyanate co-treated with TRPA1 protein] results in increased phosphorylation of MAPK1 protein] (PMID 23994502)
- Ruthenium Red inhibits the reaction [allyl isothiocyanate results in increased phosphorylation of MAPK1 protein] (PMID 23219522)
- Ruthenium Red inhibits the reaction [Formaldehyde results in increased phosphorylation of MAPK1 protein] (PMID 23219522)
- Ruthenium Red inhibits the reaction [Aflatoxin B1 results in increased phosphorylation of MAPK3 protein] (PMID 27818125)
- Ruthenium Red inhibits the reaction [[allyl isothiocyanate co-treated with TRPA1 protein] results in increased phosphorylation of MAPK3 protein] (PMID 23994502)
- Ruthenium Red inhibits the reaction [allyl isothiocyanate results in increased phosphorylation of MAPK3 protein] (PMID 23219522)
- Ruthenium Red inhibits the reaction [Formaldehyde results in increased phosphorylation of MAPK3 protein] (PMID 23219522)
- Ruthenium Red inhibits the reaction [Vehicle Emissions results in increased secretion of MMP1 protein] (PMID 21245013)
- Ruthenium Red inhibits the reaction [4-hydroxy-2-nonenal results in increased activity of TRPA1 protein] (PMID 17684094)
- Ruthenium Red inhibits the reaction [Capsaicin promotes the reaction [TRPV1 protein results in increased abundance of Calcium]] (PMID 18230619)
- Ruthenium Red inhibits the reaction [Sodium affects the reaction [TRPV1 protein results in increased abundance of Calcium]] (PMID 18230619)

Effects on cell and tissue processes:
- Ruthenium Red inhibits the reaction [hydroquinone results in increased calcium channel activity], in HEK293 Cells (PMID 28790335)
- Ruthenium Red inhibits the reaction [Acetylcysteine inhibits the reaction [[8-((4-chlorophenyl)thio)cyclic-3',5'-AMP affects cellular response to X-ray] which results in decreased cell death]], in Blood, Cell Line, Tumor (PMID 38042493)
- Ruthenium Red inhibits the reaction [carvacrol results in increased cell population proliferation], in HaCaT Cells (PMID 32535744)
- Ruthenium Red results in increased negative regulation of calcium ion transmembrane transport, in Testis (PMID 30235802)
- Ruthenium Red affects the reaction [tert-Butylhydroperoxide results in increased nucleic acid phosphodiester bond hydrolysis], in U937 Cells (PMID 9511736)
- Ruthenium Red inhibits the reaction [Adenosine Triphosphate promotes the reaction [tert-Butylhydroperoxide results in increased nucleic acid phosphodiester bond hydrolysis]], in U937 Cells (PMID 9511736)
- Ruthenium Red inhibits the reaction [2-aminoethoxydiphenyl borate results in increased positive regulation of calcium ion import across plasma membrane], in Podocytes, Cell Line (PMID 28945920)
- Ruthenium Red inhibits the reaction [Cannabidiol results in increased positive regulation of calcium ion import across plasma membrane], in Testis (PMID 30235802)
- Ruthenium Red inhibits the reaction [carvacrol results in increased positive regulation of calcium ion import across plasma membrane], in Podocytes, Cell Line (PMID 28945920)
- Ruthenium Red inhibits the reaction [Thymol results in increased positive regulation of calcium ion import across plasma membrane], in Podocytes, Cell Line (PMID 28945920)
- Ruthenium Red inhibits the reaction [allyl isothiocyanate affects regulation of calcium ion transport], in Lung, Cell Line, Tumor (PMID 23994502)
